Tns1 (MGI:MGI:104552)
GO-CAM causal activity model. Organism: Mus musculus.

Annotated activities:
- Tns1 has actin binding [PMID 9087448]
- Tns1 acts causally upstream of or within cell-substrate junction assembly [PMID 9087448]
- Tns1 acts causally upstream of or within fibroblast migration (results in movement of fibroblast) [PMID 11792844]
Other statements:
- Tns1 (located in cell-substrate junction) [PMID 9087448]
- Tns1 (located in focal adhesion) [PMID 11023826]